uptake hydrogenase large subunit
KEGG ortholog K23549
Symbol: hupV
EC: 1.12.99.6

## Reactions catalysed
- 2,4-Diamino-6-nitrotoluene <=> 2,4-Diamino-6-hydroxylaminotoluene (R08034)

## Pathways
- Nitrotoluene degradation (map00633)
- Microbial metabolism in diverse environments (map01120)
- Two-component system (map02020)

## Functional classification
- Enzymes > 1. Oxidoreductases > 1.12  Acting on hydrogen as donor > 1.12.99  With unknown physiological acceptors > 1.12.99.6  hydrogenase (acceptor)

## Cross-references
- COG: COG0374
- GO: 0033748

## References
- Elsen S et al. The hupTUV operon is involved in negative control of hydrogenase synthesis in Rhodobacter capsulatus. J Bacteriol 178:5174-81 (1996) PMID:8752335
